Relations of Homo sapiens TXNRD2 in Comparative Toxicogenomics Database, through Pathway Commons
This database curates links between chemicals and genes. Its gene-to-gene pairs are inferred by rule, often only because both genes are linked to the same chemical, so the cited papers may not show a direct effect.

TXNRD2 catalyses a step that precedes the step catalysed by OGG1 [PMID 19193190, 19896490].
TXNRD2 controls consumption of dithionitrobenzoic acid [PMID 21172426]; juglone [PMID 21172426]; lipoamide [PMID 21172426].
TXNRD2 controls production of 8-hydroxy-2'-deoxyguanosine [PMID 19896490].
TXNRD2 is affected by 1-chloro-2,4-dinitrobenzene [PMID 20566472]; 4,4'-sulfonyldiphenol [PMID 34186270]; Aflatoxin B2 alpha [PMID 30157460]; Aurothioglucose [PMID 21172426]; Bandrowski's base [PMID 20566472]; Bisphenol B [PMID 34186270]; Delta(9)-tetrahydrocannabinol [PMID 29691375]; Gold [PMID 28433809]; Selenium [PMID 15471857]; aflatoxin B1 [PMID 27153756, 30157460]; alpha-hexylcinnamaldehyde [PMID 20566472]; antimycin A [PMID 33512557]; aristolochic acid A [PMID 33212167]; auranofin [PMID 15458826, 19486940, 21172426, 21355852]; avobenzone [PMID 31016361]; benzo[a]pyrene [PMID 22316170, 27901495, 30157460, 32234424]; benzo[e]pyrene [PMID 30157460]; bisphenol A [PMID 31601247, 34186270]; bisphenol F [PMID 34186270]; bortezomib; cadmium sulfide [PMID 27866839]; carbamazepine [PMID 25979313]; cerium trichloride [PMID 28954213]; cinnamyl alcohol [PMID 20566472]; cisplatin [PMID 21172426, 27392435].
TXNRD2 is affected by cobalt dichloride [PMID 19320972]; cyclosporin A [PMID 20106945]; cylindrospermopsin [PMID 24921660]; deguelin [PMID 33512557]; disodium selenite [PMID 19486940, 31585128]; disulfiram [PMID 20566472]; eugenol [PMID 20566472]; flame retardant [PMID 19858236]; isoeugenol [PMID 20566472]; ivermectin [PMID 32959892]; lipopolysaccharide [PMID 31059760]; mechlorethamine [PMID 24274902]; mercury dichloride [PMID 17157198, 24816296]; methapyrilene [PMID 30157460]; methotrexate [PMID 24449571]; methylmercury chloride [PMID 28001369, 29581082]; nickel sulfate [PMID 20566472]; obeticholic acid [PMID 27939613]; organogold compound [PMID 21172426]; paracetamol [PMID 29067470, 31059760]; perfluorooctanoic acid [PMID 26879310]; poly(ethylene imine) [PMID 28433809]; potassium tellurite [PMID 19486940]; selenic acid [PMID 31585128]; selenomethionine [PMID 17222674, 31585128].
TXNRD2 is affected by sunitinib [PMID 31533062]; thifluzamide [PMID 33512557]; triclosan [PMID 30510588]; urethane [PMID 28818685]; valproic acid [PMID 25979313, 28001369, 29154799]; wogonin [PMID 32671444].